spaw (ZFIN:ZDB-GENE-030219-1)
GO-CAM causal activity model. Organism: Danio rerio.

Annotated activities:
- spaw acts causally upstream of or within determination of left/right asymmetry in lateral mesoderm [PMID 12702646, PMID 15084459]
- spaw acts causally upstream of or within determination of left/right symmetry [PMID 14576439, PMID 16207761, PMID 17592620, PMID 17678853, PMID 18267096, PMID 18784369]
- spaw acts causally upstream of or within lateral mesoderm development [PMID 18985756]
- spaw acts causally upstream of or within embryonic heart tube development [PMID 18267096]
- spaw acts causally upstream of or within heart looping [PMID 12702646]
- spaw acts causally upstream of or within determination of heart left/right asymmetry [PMID 25100766]
- spaw acts causally upstream of or within determination of digestive tract left/right asymmetry [PMID 24212328]
- spaw acts causally upstream of or within determination of pancreatic left/right asymmetry [PMID 12702646, PMID 24212328]
- spaw acts causally upstream of or within heart jogging [PMID 12702646, PMID 18784369]
- spaw acts causally upstream of or within determination of left/right asymmetry in diencephalon [PMID 12702646, PMID 19363156, PMID 24212328]
- spaw acts causally upstream of or within determination of liver left/right asymmetry [PMID 24212328]
- spaw has protein binding; input gdf3 [PMID 30446628]